Decreased, PPARalpha transactivation of gene expression leads to Decreased, Ketogenesis (production of ketone bodies)
Key event relationship 880, AOP-Wiki
Upstream event: Decreased, PPARalpha transactivation of gene expression
Downstream event: Decreased, Ketogenesis (production of ketone bodies)

Taxa (evidence): Mus musculus (high), Homo sapiens (high), Rattus rattus (high)
Life stages: Adults (moderate)
Sex: Male (moderate), Female (moderate)

Part of:
- Antagonist binding to PPARα leading to body-weight loss (AOP 6)

Description:
PPARα is a transcriptional regulator for a variety of genes that facilitate systemic energy homeostasis (Kersten 2014, Evans et al 2004, Desvergne and Wahli 1999). The KE, “decreased PPARα transactivation of gene expression” results in the KE, “decreased transcriptional expression for genes that catalyze ketogenesis” (Cahil 2006, Kersten et al. 2014, Sengupta et al. 2010, Desvergne and Wahli 1999) by inhibiting expression of the enzymes involved in ketogenesis. Enzyme description (Kersten 2014, Sengupta et al. 2010) and metabolic flux examinations (Sengupta et al. 2010) additionally providing fairly robust characterization in support of the KER. Ketogenesis is critical to supporting general systemic energy homeostasis in fasting events (Cahill 2006, Evans et al 2004, Sengupta et al 2010), thus KE4 becomes important after short term energy stores (glycogen) become limited (Muoio et al 2002). Le May, et al (2000) have shown decreased ketogenesis in livers of PPAR null mice linked to impaired mitochondrial hydroxymethylglutaryl-CoA synthase (Hmgcs) gene expression.

Weight of evidence:
Inhibition of PPARα signaling has been demonstrated to inhibit transcriptional expression of genes that catalyze ketogenesis as well as ketone body production (Badman et al 2007, Potthoff 2009, Sengupta 2010) affecting circulating levels of ketone bodies for systemic use. Kersten et al (1999) demonstrated that PPARα is induced in fasted mice mobilizing the oxidation of fatty acids for energy production. In that study, PPARα-null mice did not actively induce fatty acid oxidation or ketogenesis leaving the mice unable to meet energy demands during fasting and leading to hypoglycemia, hyperlipidemia, hypoketonemia and fatty liver. Upstream metabolic events, such as the KEs “peroxisomal fatty acid beta oxidation” and “mitochondrial fatty acid beta oxidation” play a key role in producing substrates for ketogenesis. Although the connection between the KE, “decreased PPARα transactivation of gene expression” -> the KE, “decreased ketogenesis” is well established given the literature cited above, the dependency on the KEs “peroxisomal fatty acid beta oxidation” and “mitochondrial fatty acid beta oxidation” for substrate availability can affect the KE, “decreased ketogenesis” in addition to the influence of the up-stream KE, “decreased PPARα transactivation of gene expression, therefore we scored the KER for the KE, “decreased PPARα transactivation of gene expression” -> the KE, “Ketogenesis (production of ketone bodies)” as “moderate”.

Biological plausibility:
Biological plausibility of this KER is strong given the supporting relationships cited in the literature described in the description above.

Empirical evidence:
Include consideration of temporal concordance here
Given that inhibition of PPARα transactivation results in downstream inhibition of transcriptional expression for the genes that catalyze ketogenesis, as well as ketone body production (Badman et al 2007, Potthoff 2009, Sengupta 2010), that KE occurs prior to the KE of decreased ketogenesis.

Uncertainties and inconsistencies:
A critical data gap regarding this AOP is an absence of studies that have investigated the effects null mutants for ketogenesis on the physiology and individual performance during long term starvation relative to wild type individuals.

Known modulating factors:
Availability of alternative energy substrates may chance the dynamics of this KER.

Quantitative understanding:
Is it known how much change in the first event is needed to impact the second? Are there known modulators of the response-response relationships? Are there models or extrapolation approaches that help describe those relationships?
Enzyme description (Kersten 2014, Sengupta et al. 2010) and metabolic flux examinations (Sengupta et al. 2010) additionally providing fairly robust characterization in support for the KE of decreased ketogenesis. Little dose-response information is available regarding decreased transcriptional expression of genes involved in ketogenesis and ketone body production.

Response-response relationship:
Ketogenesis is more prevalent in fasted state.

Time scale:
A period of fasting such that available glucose is consumed is usually a pre-requisite for increased ketogenesis.

Feedback loops:
Ketogenesis diminishes after transition from a fasted state to a fed state.

Taxonomic applicability:
Evidence provided for human in Cahill (2006), Owen et al (2005) and Williamson et al (1962). Evidence for mouse provided in Kersten et al (1999). Comparative investigations of ketone body formation comparing human and mouse is not well established relative to fatty-acid oxidation comparisons.

References:
Badman MK, Pissios P, Kennedy AR, Koukos G, Flier JS, Maratos-Flier E: Hepatic fibroblast growth factor 21 is regulated by PPARalpha and is a key mediator of hepatic lipid metabolism in ketotic states. Cell metabolism 2007, 5(6):426-437.
Cahill GF, Jr. Fuel metabolism in starvation. Annu Rev Nutr 2006, 26:1-22.
Desvergne B, Wahli W (1999) Peroxisome proliferator-activated receptors: nuclear control of metabolism. Endocrine Reviews 20(5): 649-688.
Evans RM, Barish GD, Wang YX: PPARs and the complex journey to obesity. Nat Med 2004, 10(4):355-361.
Gerich JE, Meyer C, Woerle HJ, Stumvoll M: Renal gluconeogenesis: its importance in human glucose homeostasis. Diabetes Care 2001, 24(2):382-391.
Kersten S. 2014. Integrated physiology and systems biology of PPARalpha. Molecular Metabolism 2014, 3(4):354-371.
Lazarow, P.B., 1978. Rat liver peroxisomes catalyze the beta oxidation of fatty acids. J. Biol. Chem. 253, 1522-1528.
Le May et al., 2000. Reduced hepatic fatty acid oxidation in fasting PPARK null mice is due to impaired mitochondrial hydroxymethylglutaryl-CoA synthase gene expression. FEBS Lett. 475: 163-166.
Mannaerts GP, Van Veldhoven PP 1993 Metabolic role of mammalian peroxisomes. In: Gibson G, Lake B (eds) Peroxisomes: Biology and Importance in Toxicology and Medicine. Taylor & Francis, London, pp 19–62.
Nelson DL, Cox MM 2000A. The Citric Acid Cycle. Lehninger Principles of Biochemistry. 3rd Edition. Worth Publishers. New York, NY. p567-592.
Nelson DL, Cox MM 2000B. Carbohydrate Biosynthesis. Lehninger Principles of Biochemistry. 3rd Edition. Worth Publishers. New York, NY. p722-764.
Nelson DL, Cox MM 2000C. Lipid Biosynthesis. Lehninger Principles of Biochemistry. 3rd Edition. Worth Publishers. New York, NY. p770-814.
Owen OE: Ketone bodies as a fuel for the brain during starvation. Biochem Mol Biol Educ 2005, 33(4):246-251.
Potthoff MJ, Inagaki T, Satapati S, Ding X, He T, Goetz R, Mohammadi M, Finck BN, Mangelsdorf DJ, Kliewer SA et al: FGF21 induces PGC-1α and regulates carbohydrate and fatty acid metabolism during the adaptive starvation response. Proceedings of the National Academy of Sciences 2009, 106(26):10853-10858.
Sengupta S, Peterson TR, Laplante M, Oh S, Sabatini DM: mTORC1 controls fasting-induced ketogenesis and its modulation by ageing. Nature 2010, 468(7327):1100-1104.
Williamson DH, Mellanby J, Krebs HA: Enzymic determination of d(−)-β-hydroxybutyric acid and acetoacetic acid in blood. Biochem J 1962, 82(1):90-96.